A compound

## Properties
  Formula: C19H23R

## Reactions
  Carotenoid beta-end group + 2 Acceptor <=> this compound + 2 Reduced acceptor (R12115, EC 1.3.99.39)

This compound is Carotenoid phi-end group.
KEGG compound C21916

## Comment
  Generic compound in reaction hierarchy
